# Pro-Pro endopeptidase
EC 3.4.24.89
Class: Hydrolases > Acting on peptide bonds (peptidases) > Metalloendopeptidases
Also called: metalloprotease CD2830

Reaction:
  The enzyme catalyses the hydrolytic cleavage of peptide bonds between two proline residues

Comment:
  This metalloprotease, which is secreted by the bacterium Peptoclostridium difficile, contains zinc.

Orthologs:
  Pro-Pro endopeptidase (zmp1, K20109)

History:
  EC 3.4.24.89 created 2015

References:
  Cafardi V et al. Identification of a novel zinc metalloprotease through a global analysis of Clostridium difficile extracellular proteins. PLoS One 8:e81306 (2013) PMID:24303041
  Hensbergen PJ et al. A novel secreted metalloprotease (CD2830) from Clostridium difficile cleaves specific proline sequences in LPXTG cell surface proteins. Mol Cell Proteomics 13:1231-44 (2014) PMID:24623589
  Hensbergen PJ et al. Clostridium difficile secreted Pro-Pro endopeptidase PPEP-1 (ZMP1/CD2830) modulates adhesion through cleavage of the collagen binding protein CD2831. FEBS Lett 589:3952-8 (2015) PMID:26522134
